MNXR96529: CDIPTr 16 0 18 0

Reaction: CMP (MNXM1103302) + Pail hs 16 0 18 0 (MNXM147535) = myo-inositol (MNXM1105941) + Cdpdag hs 16 0 18 0 (MNXM148141)
Not balanced or not checked.
Compounds:
- CMP (MNXM1103302; chebi:60377), C9H12N3O8P, charge -2, SMILES NC1=NC(=O)N([C@@H]2O[C@H](COP(=O)([O-])[O-])[C@@H](O)[C@H]2O)C=C1
- Pail hs 16 0 18 0 (MNXM147535; biggM:pail_hs_16_0_18_0)
- myo-inositol (MNXM1105941; chebi:17268), C6H12O6, charge 0, SMILES O[C@H]1[C@H](O)[C@@H](O)[C@H](O)[C@@H](O)[C@H]1O
- Cdpdag hs 16 0 18 0 (MNXM148141; biggM:cdpdag_hs_16_0_18_0)

The same reaction in each source database:
- BiGG CDIPTr_16_0_18_0 (CDIPTr 16 0 18 0): CMP C9H12N3O8P + H+ + Pail hs 16 0 18 0[c] = Myo-Inositol + Cdpdag hs 16 0 18 0[c]
